MNXR149859: 5'-ribonucleotide phosphohydrolase

Reaction: Ribonucleoside + phosphate = 5'-Ribonucleotide + H2O
Not balanced or not checked.
Compounds:
- Ribonucleoside (MNXM730849; seedM:cpd00676), C5H9O4*, charge 0, SMILES [*][C@@H]1O[C@H](CO)[C@@H](O)[C@H]1O
- phosphate (MNXM9; chebi:43474), HO4P, charge -2, SMILES [H]OP(=O)([O-])[O-]
- 5'-Ribonucleotide (MNXM737914; seedM:cpd01659), C5H8O7P*, charge -2, SMILES [*][C@@H]1O[C@H](COP(=O)([O-])[O-])[C@@H](O)[C@H]1O
- H2O (WATER; mnx:WATER), H2O, charge 0, SMILES [H]O[H]
EC numbers: 3.1.3.31 (Deleted entry); 3.1.3.5 (5'-nucleotidase)

The same reaction in each source database:
- ModelSEED rxn05050 (5'-ribonucleotide phosphohydrolase; R07297): H2O + 5'-Ribonucleotide = Phosphate + Ribonucleoside
